# SNARE complex (Snap23, Stx4, Syt7, Vamp7)
Organism: Rattus norvegicus
Source: CORUM 5.0

Subunits:
Snap23
Stx4
Syt7
Vamp7